Curated chemical-gene interactions, Comparative Toxicogenomics Database
Organism: Homo sapiens

The compound results in increased expression of mRNA:
- BMF, DMXL1, EAF2, JARID2, NEU1, POTEM, RGL1, SESN3, TBC1D16 (PMID 33770205)

The compound results in decreased expression of mRNA:
- CDK5R1, GPR183, INO80D, MEPCE, RBM22, RIPK1, RWDD3 (PMID 33770205)

Effects on cell and tissue processes:
- the compound results in decreased histone deacetylase activity, in Spleen, Cell Line (PMID 33770205)

Compound: suberoyl bis-hydroxamic acid (MeSH C528828)
